Regulon: ScrR regulon
Organism: Streptococcus suis 05ZYH33
Source: RegPrecise 3
Regulator type: Transcription factor
Regulation mode: repressor
Size: 4 genes in 2 operons
Method: comparative genomics reconstruction; positions are relative to the first gene's start codon
Biological process: Sucrose utilization
Effector: Sucrose-6-phosphate
Regulator family: LacI
Regulator locus tag: SSU05_1819
Regulog: ScrR - Streptococcaceae

Regulated operons:
Operon scrA-scrK
  Site: TGTGATAAACGTTTGACATA at -107 (score 6.1)
  scrA (SSU05_1817): Sucrose-specific PTS system, EIIABC component (EC 2.7.1.69)
  scrK (SSU05_1816): Fructokinase (EC 2.7.1.4)
Operon scrB-scrR
  Site: TATGTCAAACGTTTATCACA at -1 (score 6)
  scrB (SSU05_1818): Sucrose-6-phosphate hydrolase (EC 3.2.1.26)
  scrR (SSU05_1819): Sucrose utilization regulator ScrR, LacI family
